Integrated mechanistic model of PDAC initiation and progression driven by risk factors, metabolic disorders, and microbial dysbiosis: This schematic illustrates the convergent pathways through which risk factors promote PDAC
Metabolic plasticity in pancreatic ductal adenocarcinoma progression and response to treatment. Jiarui Ma, et al. Mol Cancer. 2026;25(NA). PMC13085771, F4

Integrated mechanistic model of PDAC initiation and progression driven by risk factors, metabolic disorders, and microbial dysbiosis: This schematic illustrates the convergent pathways through which risk factors promote PDAC. Non-modifiable (age, genetics) and modifiable (tobacco smoking, alcohol consumption, diet) factors contribute to metabolic syndromes (obesity, diabetes) and microbial dysbiosis. These conditions foster a pro-tumorigenic environment through distinct mechanisms: Obesity and diabetes promote pancreatitis, advanced glycation end-product (AGE) formation, and receptor for AGE (RAGE) signaling. Microbial dysbiosis enables the production of oncometabolites and pathogen-associated molecular patterns (PAMPs). Together, these signals activate key downstream pathways, including MAPK/ERK, PI3K/AKT/mTOR, JAK/STAT, and NF-κB, by activating several receptors that drive transcriptional upregulation of HIF-1α and pro-inflammatory cytokines. This leads to metabolic reprogramming, suppression of oxidative stress-induced cell death, and establishment of a hypoxic, immunosuppressive oxidative stress-induced cell death, and establishment of a hypoxic, immunosuppressive adiponectin and elevate leptin, further amplifying reactive nitrogen/oxygen species (RNS/ROS) and inflammation. The resultant interplay between metabolic dysfunction, chronic inflammation, impaired cell death, and drug resistance collectively fuels PDAC development and progression. (AGEs: Advanced Glycation End Products, AKT: Protein Kinase B, EGFR: Epidermal Growth Factor Receptor, ERK1/2:Extracellular Signal-Regulated Kinase 1/2,GLUT1:Glucose Transporter 1,GPCR: G-Protein–Coupled Receptor, GTP: Guanosine Triphosphate, HIF-1α:Hypoxia-Inducible Factor 1 Alpha, HIF-1β: Hypoxia-Inducible Factor 1 Beta, HK2 : Hexokinase 2,IKKβ:Inhibitor of Nuclear Factor Kappa-B Kinase Subunit Beta, IκB: Inhibitor of Nuclear Factor Kappa-B, IL-1β: Interleukin-1 Beta, IL-6:Interleukin-6,JAK: Janus Kinase, JNK: c-Jun N-Terminal Kinase, KRAS: Kirsten Rat Sarcoma Viral Oncogene Homolog, LDHA: Lactate Dehydrogenase A, LPS: Lipopolysaccharide, LTA: Lipoteichoic Acid, MAPK: Mitogen-Activated Protein Kinase, MEK1/2:Mitogen-Activated Protein Kinase Kinase 1/2,mTOR: Mammalian Target of Rapamycin, MyD88 :Myeloid Differentiation Primary Response 88, NADPH: Nicotinamide Adenine Dinucleotide Phosphate, NF-κB: Nuclear Factor Kappa-Light-Chain-Enhancer of Activated B Cells, PAMPs: Pathogen-Associated Molecular Patterns, PI3K: Phosphoinositide 3-Kinase, RAGE: Receptor for Advanced Glycation End Products, RAF: Rapidly Accelerated Fibrosarcoma Kinase, RAS: Rat Sarcoma Viral Oncogene Homolog, RNS: Reactive Nitrogen Species, ROS: Reactive Oxygen Species, SCFAs: Short-Chain Fatty Acids, STAT: Signal Transducer and Activator of Transcription, TLR: Toll-Like Receptor, TNFα:Tumor Necrosis Factor Alpha) This figure is generated using BioRender.com

Automatic matches of the figure's words to Homo sapiens gene names (unchecked): LTA, MYD88, KRAS, MTOR, IL6, LDHA, HK2, EGFR
